Amiloride
Rattus norvegicus, Comparative Toxicogenomics Database, MeSH D000584

Amiloride affects the expression of mRNA:
- Acan, Col2a1 (PMID 20454829)

Amiloride results in decreased expression of mRNA:
- Ccl2 (PMID 11340305)

Amiloride results in decreased expression of protein:
- Ccl2 (PMID 11340305)

Interactions in context:
- Amiloride inhibits the reaction [AGT protein results in increased expression of ATP1A1 mRNA] (PMID 14630723)
- Amiloride inhibits the reaction [ALB protein results in increased expression of CCL2 protein] (PMID 11340305)
- [Furosemide co-treated with Amiloride] results in increased expression of ATP6V1B1 protein (PMID 17311909)
- Amiloride inhibits the reaction [Doxorubicin results in increased activity of CASP3 protein] (PMID 34656704)
- Amiloride inhibits the reaction [Lipopolysaccharides results in increased expression of CCL2 protein] (PMID 11340305)
- Amiloride inhibits the reaction [Ouabain results in increased expression of CCL2 protein] (PMID 11340305)
- Sodium deficiency inhibits the reaction [Amiloride results in decreased expression of CCL2 mRNA] (PMID 11340305)
- Sodium deficiency inhibits the reaction [Amiloride results in decreased expression of CCL2 protein] (PMID 11340305)
- Amiloride inhibits the reaction [Doxorubicin results in increased expression of PTGS2 protein] (PMID 34656704)
- Amiloride inhibits the reaction [Doxorubicin results in increased expression of RELA protein] (PMID 34656704)
- [farglitazar co-treated with Amiloride] results in increased expression of SCNN1A mRNA (PMID 15475592)
- [Furosemide co-treated with Amiloride] affects the localization of SLC26A4 protein (PMID 17311909)
- Amiloride inhibits the reaction [SLC52A3 protein results in increased transport of Riboflavin] (PMID 19122205)
- Amiloride inhibits the reaction [Doxorubicin results in increased expression of SLC9A1 protein] (PMID 34656704)
- [Amiloride results in decreased activity of SLC9A2 protein] which results in decreased transport of Chlorides (PMID 10958346)
- [Amiloride results in decreased activity of SLC9A2 protein] which results in decreased transport of Sodium (PMID 10958346)
- Amiloride inhibits the reaction [Doxorubicin results in increased expression of TNF protein] (PMID 34656704)

Effects on cell and tissue processes:
- Amiloride results in decreased cell population proliferation, in Pulmonary Artery, Myocytes, Smooth Muscle (PMID 21789883)
- Amiloride results in decreased chloride ion homeostasis, in Urine (PMID 31377058)
- [Amiloride results in decreased chloride ion homeostasis] which results in increased abundance of Chlorine, in Urine (PMID 31377058)
- Amiloride inhibits the reaction [[Doxorubicin affects glutathione metabolic process] which results in decreased abundance of Glutathione], in Hippocampus (PMID 34656704)
- Amiloride inhibits the reaction [[Doxorubicin affects lactate metabolic process] which results in increased abundance of Lactic Acid], in Hippocampus (PMID 34656704)
- Amiloride inhibits the reaction [[Doxorubicin affects lipid catabolic process] which results in increased abundance of Malondialdehyde], in Hippocampus (PMID 34656704)
- Amiloride affects monoatomic ion transport, in Kidney Tubules, Collecting (PMID 2970886)
- Amiloride promotes the reaction [Hydrochlorothiazide affects monoatomic ion transport], in Kidney Tubules, Collecting (PMID 2970886)
- Amiloride results in decreased monoatomic ion transport, in Kidney (PMID 307059)
- Hydrochlorothiazide promotes the reaction [Amiloride affects monoatomic ion transport], in Kidney Tubules, Collecting (PMID 2970886)
- NPPA inhibits the reaction [Amiloride affects monoatomic ion transport], in Kidney Tubules, Collecting (PMID 2970886)
- Air Pollutants, Occupational inhibits the reaction [Amiloride results in increased negative regulation of sodium ion transport], in Trachea (PMID 33068619)
- Amiloride results in increased negative regulation of sodium ion transport, in Trachea (PMID 33068619)
- Amiloride results in increased pH elevation, in Urine (PMID 31377058)
- Amiloride inhibits the reaction [1,3,5,6-tetrahydroxyxanthone results in increased positive regulation of renal sodium excretion], in Urine (PMID 31377058)
- Amiloride promotes the reaction [1,3,5,6-tetrahydroxyxanthone results in increased positive regulation of renal sodium excretion], in Urine (PMID 31377058)
- Amiloride results in increased positive regulation of renal sodium excretion, in Urine (PMID 31377058)
- Amiloride results in increased positive regulation of urine volume, in Urinary Tract (PMID 7392036)
- Amiloride results in increased positive regulation of urine volume, in Urine (PMID 2901472, 31377058)
- Acids promotes the reaction [Amiloride results in increased regulation of cell size], in Duodenum, Enterocytes (PMID 9782527)
- Amiloride results in increased regulation of cell size, in Duodenum, Enterocytes (PMID 9782527)
- Amiloride inhibits the reaction [1,3,5,6-tetrahydroxyxanthone results in increased renal potassium excretion], in Urine (PMID 31377058)
- Amiloride results in decreased renal potassium excretion, in Urine (PMID 31377058)
- Amiloride promotes the reaction [Hydrochlorothiazide results in increased renal sodium excretion], in Kidney Tubules, Collecting (PMID 2970886)
- Amiloride results in increased renal sodium excretion, in Kidney (PMID 307059)
- Amiloride results in increased renal sodium excretion, in Kidney Tubules, Collecting (PMID 2970886)
- Hydrochlorothiazide promotes the reaction [Amiloride results in increased renal sodium excretion], in Kidney Tubules, Collecting (PMID 2970886)
- [Triamterene co-treated with Amiloride] promotes the reaction [Furosemide results in increased renal sodium excretion], in Urinary Tract (PMID 3774022)
